superpathway of Clostridium acetobutylicum acidogenic and solventogenic fermentation

Source: MetaCyc pathway diagram

Identifier: PWY-6604

Processes:
1. (S)-3-hydroxybutanoyl-CoA <=> crotonyl-CoA + H2O
   catalysed by: Ech; enoyl-CoA hydratase; crotonase; crotonyl-CoA hydratase/(S)-3-hydroxybutyryl-CoA dehydrogenase; Crt (inhibited by crotonyl-CoA)
2. a reduced electron-transfer flavoprotein + crotonyl-CoA <=> butanoyl-CoA + an oxidized electron-transfer flavoprotein + H+
   catalysed by: Bcd; butyryl-CoA dehydrogenase; SCAD
3. phosphate + butanoyl-CoA <=> butanoyl phosphate + coenzyme A
   catalysed by: Ptb (inhibited by ATP, butanoyl-CoA, phosphate, AMP, ADP, NADPH, NADP+, butanoyl phosphate)
4. ADP + butanoyl phosphate <=> butanoate + ATP
   catalysed by: Buk (inhibited by iodoacetamide)
5. NAD+ + (S)-3-hydroxybutanoyl-CoA => acetoacetyl-CoA + NADH + H+
   catalysed by: MdpX; Hbd; crotonyl-CoA hydratase/(S)-3-hydroxybutyryl-CoA dehydrogenase
6. acetoacetyl-CoA + butanoate => acetoacetate + butanoyl-CoA
   catalysed by: butyryl-CoA:acetoacetate CoA-transferase (butyryl-CoA:acetoacetate CoA-transferase β subunit, butyryl-CoA:acetoacetate CoA-transferase α subunit); butyryl-CoA:acetoacetate CoA-transferase
7. H+ + butanoyl-CoA + NAD(P)H <=> NAD(P)+ + butan-1-al + coenzyme A
   catalysed by: AdhE; P0035
8. H+ + butan-1-al + NADH <=> butan-1-ol + NAD+
   catalysed by: P0035; AdhE; BdhB; BdhA (needs or is activated by Zn2+) (inhibited by butan-1-ol, acetyl-CoA, butanoyl-CoA, (S)-NADHX, coenzyme A, ATP, o-phenanthroline, 4,7-phenanthroline); YLL056C (inhibited by Zn2+, Ni2+, Cu2+)
9. butan-1-al + NADPH + H+ <=> NADP+ + butan-1-ol
   catalysed by: aldehyde reductase (chloroplastic) [chloroplast]; aldehyde reductase; NADPH-dependent butanol dehydrogenas; aldehyde reductase (chloroplastic); aldo-keto reductase family 4 member C9 [chloroplast]
10. NAD+ + ethanol <=> acetaldehyde + NADH + H+
   catalysed by: AdhE; AdhP (inhibited by pyrazole, 4-methylpyrazole); alcohol dehydrogenase II; FurX; alcohol dehydrogenase; alcohol dehydrogenase V; FadH (needs or is activated by Zn2+) (inhibited by EDTA); 133318 [chloroplast]; alcohol dehydrogenase 2 (inhibited by a sulfoxide, 4-methylpyrazole, N-isopropylformamide); Adh; alcohol dehydrogenase III; alcohol dehydrogenase (inhibited by pyrazole); alcohol dehydrogenase I; UDPGDH; EutG
11. NAD+ + coenzyme A + acetaldehyde <=> H+ + acetyl-CoA + NADH
   catalysed by: aldehyde dehydrogenase; MhpF; DmpF; 133318 [chloroplast]; TodI; AdhE; acetaldehyde dehydrogenase; AdhE (needs or is activated by NAD+, 3-pyridinecarboxaldehyde adenine dinucleotide, a thiol, Fe2+) (inhibited by guaiacol, benzaldehyde, AMP, ADP-D-ribose); CmtH; EutE
12. acetyl-CoA + phosphate <=> acetyl phosphate + coenzyme A
   catalysed by: phosphate acetyltransferase; Pta; EutD (needs or is activated by pyruvate); PduL; Pta [plasma membrane] (needs or is activated by K+ [plasma membrane]) (inhibited by sulfate [plasma membrane], arsenate [plasma membrane], phosphate [plasma membrane], Na+ [plasma membrane]); Cre09.g396650.t1.1 [chloroplast]; phosphotransacetylase; Pta (needs or is activated by ammonium, K+) (inhibited by Na+); Pta (needs or is activated by Mg2+, ammonium chloride) (inhibited by ammonium sulfate); Pta (needs or is activated by phosphoenolpyruvate, pyruvate) (inhibited by ATP, phosphoenolpyruvate, NADH, NADPH, pyruvate, ADP)
13. acetyl phosphate + ADP <=> ATP + acetate
   catalysed by: acetate kinase; AckA (needs or is activated by Mg2+) (inhibited by p-chloromercuribenzoate); AckA; EutQ; 129982 [chloroplast]; AckA (needs or is activated by Mn2+) (inhibited by Hg2+, p-hydroxymercuribenzoate); PurT; acetate kinase (needs or is activated by Mg2+); Ack (needs or is activated by Mg2+) (inhibited by phenylglyoxal, diethylpyrocarbonate); EutP
14. acetate + acetoacetyl-CoA <=> acetoacetate + acetyl-CoA
   catalysed by: acetoacetyl-CoA transferase (AtoA, AtoD) (inhibited by p-chloromercuribenzoate, acetyl-CoA, coenzyme A); butyrate--acetoacetate CoA-transferase (CtfA, CtfB) (inhibited by coenzyme A, propan-1-ol, butan-1-ol, acetyl-CoA, butanoyl-CoA, acetoacetate, pyruvate, butan-2-one, acetone)
15. H+ + acetoacetate => CO2 + acetone
   catalysed by: Adc (inhibited by 2,4-dinitrophenyl propanoate, acetylpyruvate, hydrogen cyanide, 5-nitrosalicylaldehyde, 2-oxopropane sulfonate, benzoylacetone, borohydride, acetylacetone, dodecyl sulfate, p-chloromercuriphenylsulfonate, acetonylphosphonate); acetoacetate decarboxylase
16. H+ + acetyl-CoA + CO2 + 2 a reduced ferredoxin [iron-sulfur] cluster <=> coenzyme A + 2 an oxidized ferredoxin [iron-sulfur] cluster + pyruvate
   catalysed by: pyruvate synthase; pyruvate synthase (PorB, PorD, PorC, PorA); Cre11.g473950.t1.1; PfoA (needs or is activated by thiamine diphosphate) (inhibited by coenzyme A); pyruvate:ferredoxin oxidoreductase (PorA, PorD, PorC, PorB) (needs or is activated by a [2Fe-2S] iron-sulfur cluster, a [4Fe-4S] iron-sulfur cluster, thiamine diphosphate) (inhibited by nitrite); pyruvate:ferredoxin oxidoreductase (β subunit, α subunit) (needs or is activated by thiamine diphosphate, a [4Fe-4S] iron-sulfur cluster) (inhibited by coenzyme A); pyruvate-ferredoxin oxidoreductase; PfoA (needs or is activated by thiamine diphosphate, a [4Fe-4S] iron-sulfur cluster) (inhibited by acetyl-CoA); pyruvate synthase (PorA, PorD, PorB, PorC); pyruvate decarboxylase / pyruvate ferredoxin oxidoreductase (PorD, PorA, PorB, PorG); pyruvate:ferredoxin oxidoreductase (PorA, PorE, PorB, PorD, PorG); pyruvate:ferredoxin oxidoreductase; OFOR (2-oxoacid:ferredoxin oxidoreductase β subunit, 2-oxoacid:ferredoxin oxidoreductase α subunit)
17. acetoacetyl-CoA + coenzyme A <=> 2 acetyl-CoA
   catalysed by: acetyl-CoA C-acetyltransferase; PhbA; acetyl-CoA acetyltransferase; PhaA; acetoacetyl-CoA thiolase; AtoB (inhibited by acetoacetyl-CoA); Erg10; cytosolic acetyl-CoA acetyltransferase; BktB; MvaE (inhibited by coenzyme A); mitochondrial acetyl-CoA acetyltransferase (needs or is activated by Na+ [mitochondrial matrix], K+ [mitochondrial matrix]); Thl (inhibited by iodoacetamide, ATP, coenzyme A, butanoyl-CoA, 5,5'-dithio-bis-2-nitrobenzoate)
